2-deoxy-D-ribose 1-phosphate degradation in Burkholderia cenocepacia (strain HI2424)

Class: Carbohydrate degradation

Sub-pathway: D-glyceraldehyde 3-phosphate and acetaldehyde from 2-deoxy-alpha-D-ribose 1-phosphate
Step 2 of 2: Deoxyribose-phosphate aldolase, gene deoC (Bcen2424_6286), UniProt A0KCV5, EC 4.1.2.4
  2-deoxy-D-ribose 5-phosphate = D-glyceraldehyde 3-phosphate + acetaldehyde [RHEA:12821]
  Location: Cytoplasm
  Evidence for the pathway: by sequence model
